Reaction: H2O + Glycerophosphoserine <-> Serine + Glycerol 3-phosphate (SABIO-RK)

Escherichia coli: glycerophosphocholine phosphodiesterase (EC 3.1.4.2), glpQ (P09394). Source: Purification and characterization of glpQ-encoded glycerophosphodiester phosphodiesterase from Escherichia coli K-12 (PMID 2829735).
  - H2O + Glycerophosphoserine => Glycerol 3-phosphate + Serine; activated by Ca2+; pH 9, 25 °C; concentration(Ca2+) 1e-05 M, Km(Glycerophosphoserine) 0.00059 M, Vmax 0.002833 mol s^-1 g^-1